OptFlux repository model AraGEM: UTP drain
Organism: Arabidopsis thaliana
1 reaction.

1. Bc38
   UTP_c [cytosol] → UTP_biomass [biomass] + Pyrophosphate_c [cytosol]